Pathway figure: Pictographic representation of the GABA synthesis pathway at the hepatocellular level
Paper: Biliary Dyskinesia in Stiff Person Syndrome: An Association Between Reduced GABA Production and Gastroenteric Dysmotility. Scarlet Louis-Jean, et al. J Community Hosp Intern Med Perspect. 2023;13(5):NA. PMC10589039, F1

Caption: A pictographic representation of the GABA synthesis pathway at the hepatocellular level.
